Mgat4a (MGI:MGI:2662992)
Organism: Mus musculus
Type: Gene Ontology causal activity model

Annotated activities:
- Mgat4a has acetylglucosaminyltransferase activity [PMID 20015870]
- Mgat4a has glycosyltransferase activity [PMID 24619415]
- Mgat4a acts causally upstream of or within protein N-linked glycosylation [PMID 20015870]